Category: Glycine receptors
Organism: Homo sapiens
Source: scConnect, family

Members (4):
- GLRA1, GLRA2, GLRA3, GLRB